L-Ndelta-acetylornithine biosynthesis (MetaCyc pathway; reactions matched in BKMS-react)

- arginase (EC 3.5.3.1) [Homo sapiens ARG1, ARG2, AGMAT; Mus musculus Arg1, Arg2, Agmat; Saccharomyces cerevisiae S288C CAR1; Arabidopsis thaliana ARGAH1, ARGAH2; Bacillus subtilis subsp. subtilis str. 168 rocF]; guanidinobutyrase (EC 3.5.3.7) [Homo sapiens AGMAT; Mus musculus Agmat]: L-arginine + H2O = L-ornithine + urea
   note: natural substrates
   ids: KEGG R00551; MetaCyc ARGINASE-RXN; SABIO-RK 574; BRENDA BR19260
- glutamate-5-semialdehyde dehydrogenase (EC 1.2.1.41) [Homo sapiens ALDH18A1; Mus musculus Aldh18a1; Saccharomyces cerevisiae S288C PRO2; Escherichia coli K-12 proA; Arabidopsis thaliana P5CSA, P5CSB; Bacillus subtilis subsp. subtilis str. 168 proA]: L-glutamyl 5-phosphate + NADPH + H+ = L-glutamate 5-semialdehyde + phosphate + NADP+
   note: natural substrates
   ids: KEGG R03313; MetaCyc GLUTSEMIALDEHYDROG-RXN; SABIO-RK 3127; BRENDA BR36782
- acetylornithine transaminase (EC 2.6.1.11) [Saccharomyces cerevisiae S288C ARG8; Escherichia coli K-12 argD; Arabidopsis thaliana WIN1; Bacillus subtilis subsp. subtilis str. 168 argD]; ornithine aminotransferase (EC 2.6.1.13) [Homo sapiens OAT; Mus musculus Oat; Saccharomyces cerevisiae S288C CAR2; Arabidopsis thaliana DELTA-OAT; Bacillus subtilis subsp. subtilis str. 168 rocD]; 4-aminobutyrate-2-oxoglutarate transaminase (EC 2.6.1.19) [Homo sapiens ABAT; Mus musculus Abat; Saccharomyces cerevisiae S288C UGA1; Escherichia coli K-12 gabT, puuE; Bacillus subtilis subsp. subtilis str. 168 gabT]; succinylornithine transaminase (EC 2.6.1.81) [Escherichia coli K-12 astC]: L-ornithine + 2-oxoglutarate = L-glutamate + (S)-2-amino-5-oxopentanoate
   note: natural substrates
   ids: KEGG R00667; MetaCyc ORNITHINE-GLU-AMINOTRANSFERASE-RXN; SABIO-RK 1047; BRENDA BS380017
-  (EC 2.3.1.M89): acetyl-CoA + L-ornithine = N5-acetyl-L-ornithine + coenzyme A + H+
   note: The exact nature of the reaction (including the acetyl donor) have not been reported.; natural substrates
   ids: MetaCyc RXN-12667
- proline dehydrogenase (EC 1.5.5.2) [Homo sapiens PRODH2, PRODH; Mus musculus Prodh2, Prodh; Saccharomyces cerevisiae S288C PUT1; Escherichia coli K-12 putA; Arabidopsis thaliana POX1, POX2; Bacillus subtilis subsp. subtilis str. 168 fadM, putB]: electron-transfer quinone + L-proline = electron-transfer quinol + H+ + (S)-1-pyrroline-5-carboxylate
   note: natural substrates
   ids: MetaCyc RXN-14903
- no enzyme assigned; spontaneous reaction (EC 0.0.0.0): L-glutamate 5-semialdehyde = (S)-1-pyrroline-5-carboxylate + H+ + H2O
   note: non enzymatic; natural substrates
   ids: KEGG R03314; MetaCyc SPONTPRO-RXN; BRENDA BR52883
- glutamate 5-kinase (EC 2.7.2.11) [Homo sapiens ALDH18A1; Mus musculus Aldh18a1; Saccharomyces cerevisiae S288C PRO1; Escherichia coli K-12 proB; Arabidopsis thaliana P5CSA, P5CSB; Bacillus subtilis subsp. subtilis str. 168 proB, proJ]: ATP + L-glutamate = ADP + L-glutamate 5-phosphate
   note: natural substrates
   ids: KEGG R00239; MetaCyc GLUTKIN-RXN; SABIO-RK 752; BRENDA BR47821
Gene names in square brackets are Swiss-Prot proteins with that EC number.